# Chm, choroideremia (Rab escort protein 1) (Rattus norvegicus)

Lipid-related gene in the LIPID MAPS Proteome Database (LMP012452). Gene ID 24942. UniProt P37727.

Alternate names: rab proteins geranylgeranyltransferase component A 1; REP-1; choroidermia; rab escort protein 1; choroideremia protein homolog; choroideraemia protein homolog;
Map Location: Xq32
Summary: may function as Rab escort protein (REP); mutations in human homolog associated with choroideremia, a disease of retinal degeneration [RGD, Feb 2006]
Function: Substrate-binding subunit of the Rab geranylgeranyltransferase (GGTase) complex. Binds unprenylated Rab proteins and presents the substrate peptide to the catalytic component B composed of RABGGTA and RABGGTB, and remains bound to it after the geranylgeranyl transfer reaction. The component A is thought to be regenerated by transferring its prenylated Rab back to the donor membrane. Besides, a pre-formed complex consisting of CHM and the Rab GGTase dimer (RGGT or component B) can bind to and prenylate Rab proteins; this alternative pathway is proposed to be the predominant pathway for Rab protein geranylgeranylation. {ECO:0000269 PubMed:12356470, ECO:0000269 PubMed:12620235, ECO:0000269 PubMed:15186776, ECO:0000269 PubMed:1525821, ECO:0000269 PubMed:8513495}.
Similarity: Belongs to the Rab GDI family
Subcellular Location: Cytoplasm, cytosol {ECO:0000269 PubMed:12356470, ECO:0000269 PubMed:1525821, ECO:0000269 PubMed:8513495}.
Subunit: Monomer. Heterotrimer composed of RABGGTA, RABGGTB and CHM; within this trimer, RABGGTA and RABGGTB form the catalytic component B, while CHM (component A) mediates Rab protein binding. Can associate with the Rab GGTase dimer (RGGT or component B) prior to Rab protein binding; the association is stabilized by geranylgeranyl pyrophosphate (GGpp). The CHM:RGGT:Rab complex is destabilized by GGpp. Interacts with RAB1A, RAB1B, RAB7A and RAB27A and mediates their prenylation. {ECO:0000269 PubMed:11389151, ECO:0000269 PubMed:11675392, ECO:0000269 PubMed:12356470, ECO:0000269 PubMed:12620235, ECO:0000269 PubMed:15186776, ECO:0000269 PubMed:1525821, ECO:0000269 PubMed:8513495}.
Tissue Specificity: Most abundant in the heart, brain, and spleen. Lower levels seen in the lung, liver, muscle and kidney. Extremely low levels seen in the testis.
GO function: GTPase activator activity (IEA); Rab geranylgeranyltransferase activity (IEA); Rab GTPase binding (IDA)
GO process: protein geranylgeranylation (IDA); protein targeting to membrane (ISS)
GO component: cytosol (ISS); Rab-protein geranylgeranyltransferase complex (IDA)
Domains: GDP_dissociation_inhibitor; Rab escort (choroideraemia) protein; Rab protein geranylgeranyltransferase component A, eukaryota